EC 3.1.27.3: ribonuclease T1 (BRENDA)
Reaction: two-stage endonucleolytic cleavage to nucleoside 3'-phosphates and 3'-phosphooligonucleotides ending in Gp with 2',3'-cyclic phosphate intermediates
Class: Hydrolases > Acting on ester bonds > Endoribonucleases producing 3'-phosphomonoesters
Synonyms: Aspergillus oryzae ribonuclease, barnase, Binase, EC 2.7.7.26, EC 3.1.4.8, Gln25-RNase T1, guanyl-preferring RNase, Guanyl-specific RNase, guanylate endoribonuclease, Guanyloribonuclease, More, MycRne, Nuclease, guanyloribo-, Nuclease, ribo-, Aspergillus oryzae, ribonuclease, ribonuclease A, Ribonuclease C2, Ribonuclease Ch, ribonuclease E/G, Ribonuclease F1, ribonuclease G, Ribonuclease guaninenucleotido-2'-transferase (cyclizing), Ribonuclease N1, Ribonuclease N3, ribonuclease NT, ribonuclease Pb2, Ribonuclease PP1, Ribonuclease SA, ribonuclease Sa2, ribonuclease T1, Ribonuclease U1, RNase A, RNase E/G, RNase F1, RNase Fl1, RNase Fl2, RNase G, RNase He1, RNase Ms, RNase N1, RNase N2, RNase NT, RNase Pb1, RNase Pb2, RNase Pc, RNase Po1, RNase Pol, RNase Sa, RNase Sa2, RNase Sa3, RNase St, RNase T1, RNase T1 RV, RNase T1-R2, RNase Th1, RNase U1, Slr1129